CARD9 regulation by TRIM62/USP15 (Human)
GO-CAM causal activity model. Organism: Homo sapiens.
Gene products: BCL10, CARD9, CLEC7A, MALT1, TNFAIP3, TRIM62, USP15

Activities in causal order:
1. cysteine-type deubiquitinase activity, enabled by USP15 [PMID 33093067]
   input: CARD9 [PMID 33093067]
   occurs in: cytoplasm [PMID 21947082]
   part of: protein deubiquitination [PMID 33093067]
   directly negatively regulates (-) step 4 (CARD9 signaling adaptor activity) [PMID 16005295]
2. ubiquitin protein ligase activity, enabled by TRIM62 [PMID 26488816]
   input: CARD9 [PMID 26488816]
   occurs in: cytoplasm [PMID 26488816]
   part of: protein K27-linked ubiquitination [PMID 26488816]
   directly positively regulates (+) step 4 (CARD9 signaling adaptor activity) [PMID 26488816]
3. pattern recognition receptor activity, enabled by CLEC7A [PMID 11567029]
   occurs in: plasma membrane [PMID 25251945]
   part of: positive regulation of canonical NF-kappaB signal transduction [GO_REF:0000024]
   directly positively regulates (+) step 4 (CARD9 signaling adaptor activity) [PMID 11567029]
4. signaling adaptor activity, enabled by CARD9 [PMID 11053425]
   input: BCL10 [PMID 11053425]
   occurs in: cytoplasm [PMID 26488816]
   part of: positive regulation of canonical NF-kappaB signal transduction [PMID 11053425]
   directly positively regulates (+) step 5 (BCL10 protein-macromolecule adaptor activity) [PMID 11053425]
5. protein-macromolecule adaptor activity, enabled by BCL10 [PMID 15125833]
   input: MALT1 [18223652]; TNFAIP3 [PMID 18287044]
   occurs in: cytoplasm [PMID 11021819]
   part of: positive regulation of canonical NF-kappaB signal transduction [PMID 18287044]
   provides input for step 6 (MALT1 endopeptidase activity) [PMID 15125833]
6. endopeptidase activity, enabled by MALT1 [PMID 31133753]
   input: TNFAIP3 [PMID 18287044]
   occurs in: cytoplasm [PMID 16123224]
   part of: positive regulation of canonical NF-kappaB signal transduction [PMID 18223652]